2-Oxo-glutaric acid + L-Cysteic acid = L-Glutamic acid + 3-Sulfo-pyruvic acid ( Methionine and Cysteine metabolism )
Source: INOH, through Pathway Commons. Organism: Homo sapiens.
Genes (2): GOT1, GOT2
Small molecules (4): 2-Oxo-glutaric acid; 3-sulfopyruvic acid; L-cysteic acid; L-glutamic acid
Pathway Commons derived these pairs by rule from the database's reactions. Any PMIDs belong to those reactions, and may not test the pair. Where INOH names a whole class, such as kinases, every member is listed, tested or not.

Relations between its molecules:
Each of 2-Oxo-glutaric acid, L-glutamic acid, 3-sulfopyruvic acid, L-cysteic acid is consumed under control of GOT1, GOT2.
Each of 2-Oxo-glutaric acid, L-cysteic acid is used to produce 3-sulfopyruvic acid, L-glutamic acid.
Each of L-glutamic acid, 3-sulfopyruvic acid is used to produce 2-Oxo-glutaric acid, L-cysteic acid.
Each of GOT1, GOT2 controls production of 2-Oxo-glutaric acid, 3-sulfopyruvic acid, L-cysteic acid, L-glutamic acid.
2-Oxo-glutaric acid reacts with L-cysteic acid.
L-glutamic acid reacts with 3-sulfopyruvic acid.